IPA networks for SCC
Application of two-dimensional difference gel electrophoresis to identify protein changes between center, margin, and adjacent non-tumor tissues obtained from non-small-cell lung cancer with adenocarcinoma or squamous cell carcinoma subtype. Andrzej Ciereszko, et al. PLoS One. 2022;17(5):e0268073. PMC9071164, F7

(A) center vs. margin comparison in SCC. Connective tissue disorders, post-translational modification, protein folding is presented together with HIF 1α signaling canonical pathway; (B) center vs. control comparison in SCC. Cell morphology, embryonic development, hair and skin development and function is presented together with glucocorticoid receptor signaling canonical pathway and (C) margin vs. control comparison in SCC. Cell morphology, embryonic development, hair and skin development and function is presented together with glucocorticoid receptor signaling canonical pathway.
